Pathway: pentose phosphate pathway
Organism: Prochlorococcus marinus (strain MIT 9303)

Class: Carbohydrate degradation

Sub-pathway: D-ribose 5-phosphate from D-ribulose 5-phosphate (non-oxidative stage)
Step 1 of 1: Ribose-5-phosphate isomerase A, gene rpiA (P9303_04321), UniProt A2C6S4, EC 5.3.1.6
  aldehydo-D-ribose 5-phosphate = D-ribulose 5-phosphate [RHEA:14657]
  Function: Catalyzes the reversible conversion of ribose-5-phosphate to ribulose 5-phosphate.
  Evidence for the pathway: by sequence model
